OptFlux repository model iRsp1095: Nicotinate and nicotinamide metabolism
Organism: an organism that the file does not name
16 reactions.

1. L-aspartate oxidase
   L-Aspartate + Oxygen => H2O2 + Iminoaspartate + H  (cytosol)

2. NUDIX hydrolase
   H2O + NAD => NicotinamideD-ribonucleotide + 2 H + AMP  (cytosol)

3. nicotinic acid mononucleotide adenylyltransferase
   NicotinamideD-ribonucleotide + H + ATP <=> Diphosphate + NAD  (cytosol)

4. 5-nucleotidase
   NicotinamideD-ribonucleotide + H2O => Orthophosphate + N-Ribosylnicotinamide  (cytosol)

5. nucleoside hydrolase
   H2O + N-Ribosylnicotinamide <=> H + D-Ribose + Nicotinamide  (cytosol)

6. pyrazinamidase/nicotinamidase
   H2O + Nicotinamide => NH3 + Nicotinate  (cytosol)

7. nicotinate phosphoribosyltransferase
   Diphosphate + NicotinateD-ribonucleotide <=> Nicotinate + H + 5-Phospho-alpha-D-ribose1-diphosphate  (cytosol)

8. quinolinate phosphoribosyl transferase
   Diphosphate + NicotinateD-ribonucleotide + CO2 <=> 2 H + 5-Phospho-alpha-D-ribose1-diphosphate + Pyridine-2,3-dicarboxylate  (cytosol)

9. purine nucleoside phosphorylase
   Orthophosphate + N-Ribosylnicotinamide => H + alpha-D-Ribose1-phosphate + Nicotinamide  (cytosol)

10. inorganic polyphosphate/ATP-NAD kinase
   ATP + NAD <=> H + NADP + ADP  (cytosol)

11. NAD(P) transhydrogenase subunit alpha
   2 H [periplasm] + NAD [cytosol] + NADPH [cytosol] => 2 H [cytosol] + NADH [cytosol] + NADP [cytosol]

12. RXN0491
   Deamino-NAD + H2O => 2 H + AMP + NicotinateD-ribonucleotide  (cytosol)

13. nicotinic acid mononucleotide adenylyltransferase
   H + ATP + NicotinateD-ribonucleotide <=> Diphosphate + Deamino-NAD  (cytosol)

14. NAD synthetase
   NH3 + Deamino-NAD + ATP => Diphosphate + H + AMP + NAD  (cytosol)

15. 5-nucleotidase
   H2O + NicotinateD-ribonucleotide => NicotinateD-ribonucleoside + Orthophosphate  (cytosol)

16. purine nucleoside phosphorylase
   NicotinateD-ribonucleoside + Orthophosphate => Nicotinate + H + alpha-D-Ribose1-phosphate  (cytosol)